RHEA:78079: a 1,2-diacyl-3-O-(beta-D-galactosyl)-sn-glycerol + H2O = a 1-acyl-3-O-(beta-D-galactosyl)-sn-glycerol + a fatty acid + H(+)

Left side:
- a 1,2-diacyl-3-O-(beta-D-galactosyl)-sn-glycerol [1,2-diacyl-3-β-D-galactosyl-sn-glycerol]: CHEBI:17615; formula C11H16O10R2, charge 0; SMILES [1*]C(=O)OC[C@H](CO[C@@H]1O[C@H](CO)[C@H](O)[C@H](O)[C@H]1O)OC([2*])=O
- H2O [water]: CHEBI:15377; formula H2O, charge 0; SMILES O
Right side:
- a 1-acyl-3-O-(beta-D-galactosyl)-sn-glycerol [1-acyl-3-O-(β-D-galactosyl)-sn-glycerol]: CHEBI:228229; formula C10H17O9R, charge 0; SMILES [1*]C(=O)OC[C@@H](O)CO[C@@H]1O[C@H](CO)[C@H](O)[C@H](O)[C@H]1O
- a fatty acid [fatty acid anion]: CHEBI:28868; formula CO2R, charge -1; SMILES *C(=O)[O-]
- H(+) [hydron]: CHEBI:15378; formula H, charge 1; SMILES [H+]
Reaction SMILES (left to right): [1*]C(=O)OC[C@H](CO[C@@H]1O[C@H](CO)[C@H](O)[C@H](O)[C@H]1O)OC([2*])=O.[H]O[H]>>[1*]C(=O)OC[C@@H](O)CO[C@@H]1O[C@H](CO)[C@H](O)[C@H](O)[C@H]1O.*C(=O)[O-].[H+]
Status: preliminary, chemically balanced.
Specific form of: a 1,2-diacyl-3-O-(beta-D-galactosyl)-sn-glycerol + H2O = an acyl-3-O-(beta-D-galactosyl)-sn-glycerol + a fatty acid + H(+) (RHEA:57084)
